Organism: Mus musculus

Ligands in cell-cell communication lists:
Insl3 (Insulin-like 3): listed by Baccin 2020, Cain 2020, CellChatDB v2, CellTalkDB, ConnectomeDB2025, Ding 2016, LIANA mouse consensus, NicheNet v1, Skelly 2018, Yuzwa 2016; RLN signalling; secreted signaling; KEGG: mmu04080; inferred from the human pair; secreted ligand; curators' verdict: not expressed; PMID 24478759, 12114498, 15649866, 16411781, 20560146
Rln3 (Relaxin-3): listed by Baccin 2020, Cain 2020, CellChatDB v2, CellTalkDB, ConnectomeDB2025, LIANA mouse consensus, NicheNet v1, OmniPath ligrecextra, Skelly 2018; RLN signalling; secreted signaling; KEGG: mmu04080; inferred from the human pair; stimulation; secreted ligand; curators' verdict: not expressed; PMID 16411781
Rln1 (Prorelaxin 1): listed by Baccin 2020, Cain 2020, CellChatDB v2, ConnectomeDB2025, LIANA mouse consensus, NeuronChatDB, NicheNet v1; RLN signalling; secreted signaling; KEGG: mmu04080; Neuropeptide; inferred from the human pair; secreted ligand; curators' verdict: not expressed; PMID 11809971, 12506116, 15649866, 16411781, 28607406
Insl5 (Insulin-like peptide INSL5): listed by CellChatDB v2, LIANA mouse consensus, OmniPath ligrecextra; RLN signalling; secreted signaling; KEGG: mmu04080; stimulation
A2RTV8: listed by OmniPath ligrecextra; stimulation; PMID 15649866, 22973049, 18434306, 12506116, 11809971, 16411781
Adcyap1 (Pituitary adenylate cyclase-activating polypeptide): listed by NicheNet v1; predicted
Adm (Pro-adrenomedullin): listed by NicheNet v1; predicted
Adm2 (Protein ADM2): listed by NicheNet v1; predicted
Avp (Vasopressin-neurophysin 2-copeptin): listed by NicheNet v1; predicted
Calca (Calcitonin gene-related peptide 1): listed by NicheNet v1; predicted
Calcb (Calcitonin gene-related peptide 2): listed by NicheNet v1; predicted
Cga (Glycoprotein hormones alpha chain): listed by NicheNet v1; predicted
Crh (Corticotropin-releasing hormone): listed by NicheNet v1; predicted
Fshb (Follitropin subunit beta): listed by NicheNet v1; predicted
Gcg (Pro-glucagon): listed by NicheNet v1; predicted
Ghrh (Somatoliberin): listed by NicheNet v1; predicted
Gip (Gastric inhibitory polypeptide): listed by NicheNet v1; predicted
Iapp (Islet amyloid polypeptide): listed by NicheNet v1; predicted
Lhb (Lutropin subunit beta): listed by NicheNet v1; predicted
Nps (Neuropeptide S): listed by NicheNet v1; predicted
Pomc (Pro-opiomelanocortin): listed by NicheNet v1; predicted
Pth (Parathyroid hormone): listed by NicheNet v1; predicted
Pth2 (Tuberoinfundibular peptide of 39 residues): listed by NicheNet v1; predicted
Pthlh (Parathyroid hormone-related protein): listed by NicheNet v1; predicted
Q5RL10: listed by OmniPath ligrecextra; stimulation; PMID 15649866, 22973049, 20560146, 18434306, 12114498, 25761609
RLN2: listed by Yuzwa 2016
Sct (Secretin): listed by NicheNet v1; predicted
Tshb (Thyrotropin subunit beta): listed by NicheNet v1; predicted
Vip (VIP peptides): listed by NicheNet v1; predicted

Receptor: Rxfp2
Protein name: Relaxin receptor 2